Text mining of the figure suggests these Homo sapiens genes: IRS1, PDE3B, TG, CD36, PPARA, CRAT, PDK1

Caption: The schematic depicts the mechanisms of bioactive lipids identified by the lipidomics approach in adipocyte metabolism. The ester bond formation of FAHFAs is catalyzed by ATGL, and 9-PAHSA enhances insulin-stimulated glucose transport by enhancing GLUT4 translocation via the GPR120/PI3K/AKT axis. 5- and 9-PAHSA promote insulin-mediated suppression of lipolysis in white adipocytes. 12,13-DiHOME induces FA transporter (CD36) translocation, elevating FA uptake and producing substrates for thermogenesis. 12-HETE stimulates the GsPCR/PI3K/mTORC2/AKT pathway, enhancing GLUT4 translocation and contributing to improved insulin sensitivity. Circulating FAs activate HNF4α, promoting the gene expression of CPT1, PPARα, OCTN2, and CrAT, and they mediate hepatic production of acylcarnitine, which then serves as fuel for β-oxidation.
Paper: Lipid remodeling of adipose tissue in metabolic health and disease. Yoon Keun Cho, et al. Exp Mol Med. 2023 Sep;55(9):NA. PMC10545718, F1
Pathway figure: Bioactive lipid-mediated regulation of insulin downstream signaling and lipid metabolism in adipocytes: mechanistic overview
